Pathway figure: In this figure we show the two main pathways to apoptosis, and their interaction through the molecule BID, since death receptors activate the intrinsic pathway by activating BID
Paper: The Role of BCL2 Family of Apoptosis Regulator Proteins in Acute and Chronic Leukemias. Flora Tzifi, et al. Adv Hematol. 2012;2012:524308. PMC3173728, F1
Candidate Homo sapiens genes, from OCR of the figure and alias matching: BCL2, FAS, BID, BAX, FADD, APAF1

Caption: In this figure we show the two main pathways to apoptosis, and their interaction through the molecule BID, since death receptors activate the intrinsic pathway by activating BID. Either BAX or BAK are required for apoptosis, where they oligomerize in the mitochondrial outer membrane and induce the release of cytochrome c. DISC: death-inducing signaling complex, FADD: FAS-associated protein with death domain, TRAIL: TNF-related apoptosis-inducing ligand, APAF-1: apoptotic protease-activating factor, IAP: inhibitor of apoptosis proteins.
